Pathway: L-arabinose degradation via L-ribulose
Organism: Christiangramia forsetii (strain DSM 17595 / CGMCC 1.15422 / KT0803) (Gramella forsetii)

Class: Carbohydrate degradation

Sub-pathway: D-xylulose 5-phosphate from L-arabinose (bacterial route)
Step 1 of 3: L-arabinose isomerase, gene araA (GFO_0699), UniProt A0LZ81, EC 5.3.1.4
  beta-L-arabinopyranose = L-ribulose [RHEA:14821]
  Cofactors: Mn(2+)
  Function: Catalyzes the conversion of L-arabinose to L-ribulose.
  Evidence for the pathway: by sequence model
